EIF3K
Organism: Homo sapiens
Identifier: Q9UBQ5
Protein name: Eukaryotic translation initiation factor 3 subunit K

Regulation collected from pathway and interaction resources:
Signalling regulators without a cited paper, each activates EIF3K: EIF5, MLST8, MTOR, RPTOR [Wang]
Binding partners, no direction known: CCND3 [HINT, HPRD, IntAct, Lit-BM-17, SPIKE; PMID 15327989, 21988832, 16189514]; EIF3A [HINT, IntAct, SPIKE, Wang; PMID 17353931, 23623729, 35271311, 17145710]; EIF3B [HINT, IntAct, Wang; PMID 18599441, 18628297, 35271311]; EIF3C [HINT, HPRD, Wang; PMID 14519125, 23623729, 33961781]; EIF3D [HINT, Wang; PMID 23623729, 33961781]; EIF3E [HINT, IntAct, Wang; PMID 18599441, 23623729, 33961781, 35271311, 35489072, 37802027]; EIF3F [HINT, Wang; PMID 23623729, 25171412, 32680882, 32883864, 33289941, 33961781, 35489072, 37802027, 38287194, 38641729]; EIF3G [HINT, HPRD, Wang; PMID 14519125, 33961781, 35271311]; EIF3H [HINT, HPRD, Wang; PMID 19615732, 23623729, 32680882, 32883864, 33289941, 33961781, 35271311, 35489072, 37802027, 38641729, 14519125]; EIF3I [HINT, Wang; PMID 33961781, 35271311]; EIF3J [HINT, HPRD, Wang; PMID 14519125, 23623729, 35271311]; EIF3L [DIP, HINT, HPRD, HuRI, IntAct, SPIKE, Wang; PMID 18599441, 19748344, 23623729, 25171412, 29401259, 32680882, 32883864, 33289941, 33961781, 35271311, 35489072, 37802027, 38287194, 38641729, 16189514, 21516116, 25416956, 32296183]; EIF3M [HINT, Wang; PMID 23623729, 29401259, 32680882, 33289941, 33961781, 35271311, 37802027, 38287194, 38641729]

Intercellular roles and location: intracellular